13 reactions in ModelSEED biochemistry, ordered through shared intermediates.

1. paromamine D-xylosyltransferase (rxn23486): UDP-xylose + Paromamine <=> UDP + H+ + Gentamicin A2. EC 2.4.2.-; dG'0 -2.3 +/- 0.5 kcal/mol (eQuilibrator)
2. RXN-13233.c (rxn23487): O2 + S-Adenosyl-L-methionine + L-Glutamate + Gentamicin A2 => S-Adenosyl-homocysteine + 2-Oxoglutarate + H2O2 + H+ + Gentamicin A
3. gentamycin A methyltransferase (rxn23488): S-Adenosyl-L-methionine + Gentamicin A <=> S-Adenosyl-homocysteine + H+ + Gentamicin X2. EC 2.1.1.-
4. gentamycin X2 methyltransferase (rxn23489): S-Adenosyl-L-methionine + Gentamicin X2 <=> S-Adenosyl-homocysteine + H+ + G418. EC 2.1.1.-
5. RXN-13238.c (rxn23492): O2 + L-Glutamate + H+ + G418 => 2-Oxoglutarate + H2O2 + JI-20B
6. RXN-13239.c (rxn23493): JI-20B + 2 Donor-H2 <=> 2 H2O + Gentamicin C2 + 2 Acceptor
7. RXN-13240.c (rxn23494): S-Adenosyl-L-methionine + Gentamicin C2 <=> S-Adenosyl-homocysteine + H+ + Gentamicin C1. EC 2.1.1.-
8. RXN-13236.c (rxn23490): O2 + L-Glutamate + H+ + Gentamicin X2 => 2-Oxoglutarate + H2O2 + JI-20A
9. RXN-13237.c (rxn23491): JI-20A + 2 Donor-H2 <=> 2 H2O + Gentamicin C1a + 2 Acceptor
10. unnamed reaction (rxn43531): S-Adenosyl-L-methionine + Gentamicin C1a <=> S-Adenosyl-homocysteine + H+ + Sagamicin
11. gentamicin C2 epimerase (rxn23495): Gentamicin C2 <=> gentamicin C2a. EC 5.1.99.-; dG'0 0.0 +/- 0.0 kcal/mol (eQuilibrator)
12. unnamed reaction (rxn43887): 2 Donor-H2 + 3'-phospho-JI-20A <=> H2O + Phosphate + Gentamicin C1a + 2 Acceptor
13. unnamed reaction (rxn45185): ATP + JI-20A <=> ADP + H+ + 3'-phospho-JI-20A. dG'0 2.4 +/- 0.4 kcal/mol (eQuilibrator)

These steps belong to the MetaCyc pathway gentamicin biosynthesis.
Classes: Antibiotic Biosynthesis; Secondary Metabolite Biosynthesis